A KEGG ortholog group

## Reactions catalysed
  S-Adenosyl-L-methionine + tRNA containing 5-(aminomethyl)-2-thiouridine <=> S-Adenosyl-L-homocysteine + tRNA containing 5-[(methylamino)methyl]-2-thiouridylate (R00601)
  tRNA containing 5-carboxymethylaminomethyl-2-thiouridine + Oxygen + H2O <=> tRNA containing 5-(aminomethyl)-2-thiouridine + Glyoxylate + Hydrogen peroxide (R08702)

## Functional classification
  KEGG Orthology (KO) > Brite Hierarchies > Protein families: genetic information processing > Transfer RNA biogenesis
  Enzymes > 2. Transferases > 2.1  Transferring one-carbon groups > 2.1.1  Methyltransferases > 2.1.1.61  tRNA 5-(aminomethyl)-2-thiouridylate-methyltransferase
  Transfer RNA biogenesis > Prokaryotic type > tRNA modification factors > Other tRNA modification factors

This ortholog is tRNA 5-methylaminomethyl-2-thiouridine biosynthesis bifunctional protein.
KEGG ortholog K15461
Symbol: mnmC
EC: 2.1.1.61, 1.5.-.-

## Genes in model organisms
  Escherichia coli K-12 MG1655: mnmC
  Pseudomonas aeruginosa PAO1: PA3456

## Cross-references
  COG: COG0665 COG4121
  GO: 0004808

## References
  Bujnicki JM et al. Identification of a bifunctional enzyme MnmC involved in the biosynthesis of a hypermodified uridine in the wobble position of tRNA. RNA 10:1236-42 (2004) doi:10.1261/rna.7470904
